Organism: Corynebacteriaceae
Source: RegPrecise 3
Regulator type: Transcription factor
Regulation mode: pepressor
Genomes: Corynebacterium efficiens YS-314 (5 genes); Corynebacterium glutamicum ATCC 13032 (5 genes); Corynebacterium diphtheriae NCTC 13129 (5 genes); Corynebacterium jeikeium K411 (5 genes); Corynebacterium urealyticum DSM 7109 (3 genes); Corynebacterium aurimucosum ATCC 700975 (5 genes); Corynebacterium amycolatum SK46 (5 genes); Corynebacterium kroppenstedtii DSM 44385 (3 genes)
Most common sites: TTGAGTGGAATAGACTCAA, TTCAGCGCGGTAGACTCAA, TTGAGTGTGATCCACTCAA, TTGAGTGGGACCTGTTGAA, TTGAGTCAGGCAGGCTCAA, TTGAGTGGAACATACTCAA

Regulated gene orthologs, most conserved first:
- clpB (ATP-dependent chaperone ClpB): 8 of 8 genomes (CE2613, cg3079, DIP2104, jk0201, cur_1804, cauri_2310, CORAM0001_1383, ckrop_0294)
- dnaK (Chaperone protein DnaK): 7 of 8 genomes (CE2629, cg3100, DIP2120, jk0179, cauri_2321, CORAM0001_1650, ckrop_0278)
- grpE (Heat shock protein GrpE): 7 of 8 genomes (CE2628, cg3099, DIP2119, jk0180, cauri_2320, CORAM0001_1651, ckrop_0279)
- dnaJ (Chaperone protein DnaJ): 7 of 8 genomes (CE2627, cg3098, DIP2118, jk0183, cur_1811, cauri_2319, CORAM0001_1652)
- hspR (Heat shock response transcriptional regulator HspR, MerR family): 7 of 8 genomes (CE2626, cg3097, DIP2117, jk0184, cur_1810, cauri_2318, CORAM0001_1653)

Regulog: HspR - Corynebacteriaceae
Biological process: Heat shock response
Effector: Heat shock
Regulator family: MerR
